Left side:
- ecgonine methyl ester [ecgoninium methyl ester(1+)]: CHEBI:59908; formula C10H18NO3, charge 1; SMILES COC(=O)[C@@H]1[C@H]2CC[C@@H](C[C@@H]1O)[NH+]2C
- (E)-cinnamoyl-CoA [(E)-cinnamoyl-CoA(4−)]: CHEBI:57252; formula C30H38N7O17P3S, charge -4; SMILES CC(C)(COP(=O)([O-])OP(=O)([O-])OC[C@H]1O[C@@H](n2cnc3c(N)ncnc32)[C@H](O)[C@@H]1OP(=O)([O-])[O-])[C@@H](O)C(=O)NCCC(=O)NCCSC(=O)/C=C/c1ccccc1
Right side:
- cinnamoylcocaine [cinnamoylcocaine(1+)]: CHEBI:231952; formula C19H24NO4, charge 1; SMILES COC(=O)[C@H]1[C@@H](OC(=O)/C=C/c2ccccc2)C[C@H]2CC[C@H]1[NH+]2C
- CoA [coenzyme A(4−)]: CHEBI:57287; formula C21H32N7O16P3S, charge -4; SMILES CC(C)(COP(=O)([O-])OP(=O)([O-])OC[C@H]1O[C@@H](n2cnc3c(N)ncnc32)[C@H](O)[C@@H]1OP(=O)([O-])[O-])[C@@H](O)C(=O)NCCC(=O)NCCS
Reaction SMILES (left to right): [H][C@]12CC[C@]([H])([C@@H](C(=O)OC)[C@@H](O)C1)[NH+]2C.CC(C)(COP(=O)([O-])OP(=O)([O-])OC[C@H]1O[C@@H](N2C=NC3=C2N=CN=C3N)[C@H](O)[C@@H]1OP(=O)([O-])[O-])[C@@H](O)C(=O)NCCC(=O)NCCSC(=O)/C=C/C1=CC=CC=C1>>COC(=O)[C@H]1[C@@H](OC(=O)/C=C/C2=CC=CC=C2)C[C@H]2CC[C@H]1[NH+]2C.CC(C)(COP(=O)([O-])OP(=O)([O-])OC[C@H]1O[C@@H](N2C=NC3=C2N=CN=C3N)[C@H](O)[C@@H]1OP(=O)([O-])[O-])[C@@H](O)C(=O)NCCC(=O)NCCS
Status: approved, chemically balanced.

Enzymes curated in Swiss-Prot (2 proteins, 2 organisms):
- Erythroxylum coca (Coca plant): CS, Cocaine synthase (A0A059Q4T4; physiological direction left-to-right; experimental; PMID:25406120)
- Erythroxylum novogranatense (Peruvian coca) (Erythroxylum coca var. novogranatense): CS, Cocaine synthase (A0AAV8T0T3; physiological direction left-to-right; by similarity)

Literature: PMID:25406120

These participants make up RHEA:81563: ecgonine methyl ester + (E)-cinnamoyl-CoA = cinnamoylcocaine + CoA
